gata3 participate in activating the th2 cytokine genes expression

Organism: Homo sapiens
Source: BioCarta (as imported by the Pathway Interaction Database) gata3pathway

Steps (the source gives no order; links and order are inferred where one step's product is used by another):

Step 1.
p38 (MAPK14) => p38 (MAPK14) {active}
Catalyst: MEK6 (MAP2K6) {active}
Followed by: step 3

Step 2.
p38 (MAPK14) => p38 (MAPK14) {active}
Catalyst: MEK3 (MAP2K3) {active}
Followed by: step 3

Step 3.
GATA-3 (GATA3) => GATA-3 (GATA3) {active}
Location: cytoplasm
Catalyst: p38 (MAPK14) {active}
Followed by: step 4

Step 4. Transport
GATA-3 (GATA3) {active} [cytoplasm] => GATA-3 (GATA3) {active} [nucleus]
Followed by: step 5, step 6

Step 5. Gene expression
Product: IL-13 (IL13)
Positive regulators: GATA-3 (GATA3) {active} [nucleus] | cMAF {active} [nucleus] | NFATc {active} [nucleus] | JUNB {active} [nucleus]
Where:
  NFATc {active} = any of NFATC1

Step 6. Gene expression
Product: IL-5 (IL5)
Positive regulators: GATA-3 (GATA3) {active} [nucleus]

Step 7.
G-alpha-S/AC {form 2} => G-alpha-S/AC {active, form 1}
Catalyst: cAMP activators [extracellular region]
Where:
  G-alpha-S/AC {form 2} = complex of G-alpha-S (GNAS), 3',5'-cyclic amp synthetase (ADCY1)
  G-alpha-S/AC {active, form 1} = complex of G-alpha-S (GNAS), 3',5'-cyclic amp synthetase (ADCY1)
  cAMP activators = any of prepidil (tn), cholera toxin, Forskolin, IL-1 (IL1A), bt2 cAMP
Followed by: step 8

Step 8.
atp => cyclic amp
Catalyst: G-alpha-S/AC {active, form 1}
Followed by: step 9

Step 9.
PKA => PKA {active}
Catalyst: cyclic amp
Where:
  PKA = complex of PKA regulatory type II alpha (PRKAR2A), PKA regulatory type II beta (PRKAR2B), PKA catalytic gamma (PRKACG), PKA regulatory type I alpha (PRKAR1A), PKA catalytic beta (PRKACB), PKA regulatory type I beta (PRKAR1B)
  PKA {active} = complex of PKA regulatory type II alpha (PRKAR2A), PKA regulatory type II beta (PRKAR2B), PKA catalytic gamma (PRKACG), PKA regulatory type I alpha (PRKAR1A), PKA catalytic beta (PRKACB), PKA regulatory type I beta (PRKAR1B)

Step 10. Gene expression
Product: IL-4 (IL4)
Positive regulators: cMAF {active} [nucleus] | JUNB {active} [nucleus] | NFATc {active} [nucleus]

Participating genes (19): ADCY1, GATA3, GNAS, IL13, IL1A, IL4, IL5, JUNB, MAF, MAP2K3, MAP2K6, MAPK14, NFATC1, PRKACB, PRKACG, PRKAR1A, PRKAR1B, PRKAR2A, PRKAR2B